MNXR174838: ATP phosphohydrolase (disaccharide-importing)

Reaction: H(+) [side 1] + ADP [side 1] + XXXG xyloglucan oligosaccharide [side 1] + phosphate [side 1] = ATP [side 1] + XXXG xyloglucan oligosaccharide [side 2] + H2O [side 1]
Mass and charge balanced. Transport between compartments.
EC numbers: 3.6.3.18 (Transferred entry: 7.5.2.2)

The same reaction in each source database:
- ModelSEED rxn18519 (ATP phosphohydrolase (disaccharide-importing); 3.6.3.18-RXN.ce.metaexp.CPD-13375_CPD-13375; oligosaccharide-transporting ATPase): H2O [inside] + ATP [inside] + XXXG xyloglucan oligosaccharide [outside] = ADP [inside] + Phosphate [inside] + H+ [inside] + XXXG xyloglucan oligosaccharide [inside]
